Pathway figure: Model depicting the reciprocal interplay between miR-579-3p and MITF in BRAF-mutant melanoma cells through the modulation of MAPK signaling pathway
Paper: The MITF/mir-579-3p regulatory axis dictates BRAF-mutated melanoma cell fate in response to MAPK inhibitors. Domenico Liguoro, et al. Cell Death Dis. 2024 Mar;15(3). PMC10933445, F6
Text mining of the figure suggests these Homo sapiens genes: BRAF, MITF, ZFR

Caption: This image was created with BioRender (https://biorender.com/)
